Organism: Homo sapiens
Source: CancerGeneCensus, translocation partner

Members (2):
1. CTNNA1, SRGAP3

Category: RAF1